# nucA-nin

Organism: Bacillus subtilis 168
Source: DBTBS 4.1

Genes
Genes Synonyms Direction Genome position Function COG ID
nucA comI - 372154..372597 COG0008J
nin comJ - 371729..372127

 

Operon evidence: Genome analysis
Reference: Van Sinderen D, et al. (1995), Vosman B, et al. (1988)
Comments: BSORF also shows monocistronic nucA and nin transcripts. The second terminator was found inside the coding region of the downstream gene yckE.

Promoters

Binding factor Regulation Location Absolute position Binding seq.(cis-element) Experimental evidence
ComK Positive ND 372710..372739 CGTATTTTGCTGAAAACAAATATTTCGATC Van Sinderen D, et al. (1995): RG DB GS
ComK Positive ND 372686..372710 CTGCTAAAATTACGATTTCTGCAAT Van Sinderen D, et al. (1995): RG DB GS

Terminator

Terminator sequence Absolute position Position from stop codon Free energy [kcal/mol] Downstream of
AAAACCCCTGAGAGAATAACTCTCAGGGACTCTTTATAAACTTTC
     >>>>>>>>>     <<<<<<<<<
371698..371720
9..31
-18.4
nin
GTCCAATCCCAGTTGCTCGTTGTCAGATGCGGATTTTTTTTCGTTTTG
      >>>>>>>>>>     <<<<<<<<<<<<
371284..371310
419..445
-7.3
nin
